An enzyme

[Reaction]
- (3S)-2,3-epoxy-2,3-dihydrosqualene = alpha-seco-amyrin

[Reactions in KEGG]
- (S)-2,3-Epoxysqualene <=> alpha-seco-Amyrin (R09912)

[Substrates]
- (3S)-2,3-epoxy-2,3-dihydrosqualene

[Products]
- alpha-seco-amyrin

[Pathways]
- Sesquiterpenoid and triterpenoid biosynthesis (map00909)

Name of this enzyme: alpha-seco-amyrin synthase
EC 5.4.99.52
Class: Isomerases > Intramolecular transferases > Transferring other groups
Systematic name: (3S)-2,3-epoxy-2,3-dihydrosqualene mutase (cyclizing, alpha-seco-amyrin-forming)

[Comment]
- The enzyme from Arabidopsis thaliana is multifunctional and produces about equal amounts of alpha- and beta-seco-amyrin. See EC 5.4.99.54, beta-seco-amyrin synthase.

[Orthologs]
- seco-amyrin synthase (PEN6, K16204): Arabidopsis AT1G78500

[History]
- EC 5.4.99.52 created 2011

[References]
- Shibuya M et al. Origin of structural diversity in natural triterpenes: direct synthesis of seco-triterpene skeletons by oxidosqualene cyclase. J Am Chem Soc 129:1450-5 (2007) PMID:17263431
